One subsystem of iJR904, a genome-scale metabolic model of Escherichia coli str. K-12 substr. MG1655: 5 reactions and 7 genes.

1. Glyoxalate carboligase, EC 4.1.1.47
   2 Glyoxylate + H+ => 2-Hydroxy-3-oxopropanoate + CO2  (cytosol)
   Genes: gcl [b0507]
   Rhea 10138, 10139; KEGG R00013; MetaNetX MNXR100303

2. Tartronate semialdehyde reductase, EC 1.1.1.60
   2-Hydroxy-3-oxopropanoate + H+ + NADH => (R)-Glycerate + NAD+  (cytosol)
   Genes: garR [b3125] or glxR [b0509]
   Rhea 18846, 18845; KEGG R01745; MetaNetX MNXR100682

3. Glycerate kinase, EC 2.7.1.31
   ATP + (R)-Glycerate => 3-Phospho-D-glycerate + ADP + H+  (cytosol)
   Genes: glxK [b0514] or garK [b3124]
   Rhea 23518, 23519; KEGG R01514; MetaNetX MNXR100328

4. Glycolate dehydrogenase (NAD), EC 1.1.1.79, 1.1.1.26, 1.1.1.29
   Glyoxylate + H+ + NADH => Glycolate + NAD+  (cytosol)
   Genes: ghrB [b3553] or ghrA [b1033]
   Rhea 18231, 18230; KEGG R00717; MetaNetX MNXR100331

5. Glycolate dehydrogenase (NADP), EC 1.1.1.79
   Glyoxylate + H+ + NADPH => Glycolate + NADP+  (cytosol)
   Genes: ghrB [b3553] or ghrA [b1033]
   Rhea 10995, 10994; KEGG R00465; MetaNetX MNXR100332

Genes: gcl, glxK, garK, ghrB, ghrA, garR, glxR

Subsystem: Glyoxylate Metabolism